Pathway figure: Convergence of three vesicular pathways of endocytic traffic on the cross-presentation compartment in dendritic cells
Paper: Regulation of the Cell Biology of Antigen Cross Presentation. J. Magarian Blander. Annu Rev Immunol. 2018 Apr 26;36:717-753. PMC6430635, F5
Candidate Homo sapiens genes, from OCR of the figure and alias matching: SNAP23, MYD88, RAB11A, RAC1, SEC22B, RAB27A

Caption: Convergence of three vesicular pathways of endocytic traffic on the cross-presentation compartment in dendritic cells. A series of events is depicted leading to the formation of a cross-presentation-competent compartment after phagocytosis of bacteria. In dendritic cells, three pathways of vesicular traffic converge on nascent phagosomes carrying bacteria: the () ERGIC, () ERC, and () LRO pathways. () The ERGIC pathway traffics vesicles from the ER-Golgi intermediate compartment (ERGIC) and is dependent on pairing of the ER SNARE Sec22b with syntaxin-4 on the phagosomal membrane. This pathway delivers TAP, other components of the peptide-loading complex (not shown), and possibly also the ER retrotranslocon Sec61. The ERGIC pathway is mobilized independently of Toll-like receptor (TLR) signals during phagocytosis, regardless of the nature of the phagocytosed cargo, and in response to undefined signals likely associated with the process of phagocytosis. In the case of endocytosis, TLR signaling can increase TAP and Sec61 localization to endosomes in a MyD88 and TRIF dependent manner, respectively (not shown). () The ERC pathway traffics vesicles from the ERC to phagosomes marked by phosphorylated synaptosomal-associated protein SNAP23. This pathway is regulated by TLR signals (designated in blue letters). When internalized cargo carries microbial structures that engage TLRs, resultant MyD88-IKK2 signals phosphorylate SNAP23 on phagosomes. SNAP23 phosphorylation stabilizes interactions between ERC VAMP3/8 and a putative phagosomal syntaxin (not shown) to mediate fusion of ERC-derived vesicles with the bacterium-containing phagosome. ERC-phagosome fusion delivers MHC-I molecules from the ERC. Activity of the small GTPase Rab11a (shown) is important for formation of the MHC-I-rich ERC. () The LRO pathway traffics vesicles from lysosome-related organelles (LRO), is dependent on activity of the small GTPase Rab27a and formation of a stable SNARE complex comprising VAMP8, SNAP23, and syntaxin-7 (not shown). The LROs deliver to phagosomes the membrane-integral subunits of the NADPH oxidase, gp91phox and p22phox. Recruitment of the small GTPase Rac1 and cytosolic subunits of the NADPH oxidase to gp91phox and p22phox on the phagosomal membrane leads to the assembly of an active NADPH oxidase complex that raises phagosomal pH and protects antigens from complete degradation. The regulation of the LRO pathway is poorly understood and might occur at the point of trafficking from LROs or assembly of the cytosolic and membrane components of the NADPH oxidase. Concurrently with these events, proteins derived from bacterial degradation are subjected to one of two routes of proteolysis: (A) vacuolar processing relying on the activity of phagosomal cathepsin S, which remains active at the relatively alkaline pH of the cross-presentation compartment, and (B) cytosolic processing relying on retrotranslocation of antigen to the cytosol (perhaps through ERGIC delivered Sec61), degradation by the proteasome, and transport back into phagosomes through TAP. Peptides are trimmed by insulin-regulated endopeptidase (IRAP) in preparation for MHC-I loading. The combined activity of these two pathways (A and B) would serve to diversify the peptide repertoire that can be generated from exogenous cargo, loaded onto MHC-I and exported to the plasma membrane for cross-presentation to CD8 T cells (not shown). Together with the vacuolar and cytosolic pathways of antigen processing (A and B), the ERGIC (), ERC (), and LRO () pathways of vesicular traffic equip phagosomes for cross-presentation of microbial antigen.
